Mechanistic Insights Expatiating the Redox-Active-Metal-Mediated Neuronal Degeneration in Parkinson’s Disease
Mechanistic Insights Expatiating the Redox-Active-Metal-Mediated Neuronal Degeneration in Parkinson’s Disease. Tapan Behl, et al. Int J Mol Sci. 2022 Jan;23(2):678. PMC8776156, F1

Redox-active metals (Fe, and Cu), their oxidation states, and their implications in Parkinson’s disease via ROS-mediated pathway. Fe exists in three oxidation states, namely, Fe+2, Fe+3, and Fe+4. On the other hand, Cu exists in two oxidation states, namely, Cu+1 and Cu+2. Escalation in the Fe and Cu levels can contribute to increased ROS production, which in turn culminates in increased oxidative stress, oxidation, aggregation and misfolding of critical protein (α-synuclein), and deterioration of lipids via transforming them into lipid peroxides. These processes in combination lead to nerve cell degeneration, and eventually culminate in Parkinson’s disease evolution. Fe, iron; Fe+2, ferrous Fe; Fe+3, ferric Fe; Fe+4, ferryl Fe; Cu, copper; Cu+1, cuprous form of Cu; Cu+2, cupric form of Cu; ROS, reactive oxygen species; ↑, increased/elevated.
